Inside-out pathway of integrin B2 activation
The Activation and Regulation of β2 Integrins in Phagocytes and Phagocytosis. Hao Sun, et al. Front Immunol. 2021;12:633639. PMC8044391, Figure 1

Inside-out pathway of integrin β2 activation. (A) Structure model of integrin β2. Subdomains and headpiece/tailpiece portions labeled. (B) In resting β2 integrin (middle), the beta subunit (blue) crosses the membrane at a 25° angle, whereas the α subunit (pink) crosses vertically (0 degrees). Upon exposure to IL-8 (left), talin-1 binds to the beta subunit and forces the transmembrane angle to be >25°. This change is transmitted to the extracellular domain through the stiff transmembrane domain (TMD), resulting in extended β2 integrin with an open headpiece. If the β2 TMD is mutated (β2 L697P, right), talin-1 will still bind the intracellular domain and align the beginning of the TMD to an angle >25°, but the kink prevents this from being transmitted to the extracellular domain. The integrin stays bent, but the headpiece opens (). Talin head domain (THD). (C) Key signaling events that occur downstream of chemokine and lead to integrin activation. Inactive integrins exist in a bent conformation, and the α and β cytoplasmic tails are held in close proximity by a salt bridge between residues found in the membrane-proximal region of the tail. Activation of a variety of signaling pathways results in the recruitment of GTP-bound Rap1 and activated talin to the integrin, leading to tail separation. The conformational change in the cytoplasmic region is transmitted through the integrin transmembrane domains that result in structural changes in the extracellular region, leading to an open conformation that can bind ligand with high affinity. Part of this signaling pathway is shown here. a) The Rap1/RIAM/talin-1 axis. Rap1-GTP binds to RIAM, which leads to RIAM binding to talin-1 and recruiting of talin-1 to integrin β tails, consequently activating the integrin. b) The direct association of Rap1 and talin-1. Rap1-GTP binds to talin-1 through talin-F0 and F1 domains, recruiting talin-1 to interact with integrin β tails and activation of integrin.
